MNXR201478: reaction in the MetaNetX namespace

Reaction: UMP + H(+) = 3',5'-cyclic UMP + H2O
Mass and charge balanced.
Compounds:
- UMP (MNXM1104823; chebi:57865), C9H11N2O9P, charge -2, SMILES O=C1C=CN([C@@H]2O[C@H](COP(=O)([O-])[O-])[C@@H](O)[C@H]2O)C(=O)N1
- H(+) (MNXM1; mnx:PROTON), H, charge 1, SMILES [H+]
- 3',5'-cyclic UMP (MNXM88568; chebi:184387), C9H10N2O8P, charge -1, SMILES O=C1C=CN([C@@H]2O[C@@H]3COP(=O)([O-])O[C@H]3[C@H]2O)C(=O)N1
- H2O (WATER; mnx:WATER), H2O, charge 0, SMILES [H]O[H]

The same reaction in each source database:
- Rhea 70575: 3',5'-cyclic UMP + H2O = UMP + H(+)
